Carbon Tetrachloride
Oryctolagus cuniculus, Comparative Toxicogenomics Database, MeSH D002251

Interactions in context:
- Carbon Tetrachloride inhibits the reaction [CYP2B4 protein results in increased reduction of sodium chromate(VI)] (PMID 1903091)
- Carbon Tetrachloride inhibits the reaction [CYP2E1 protein results in increased reduction of sodium chromate(VI)] (PMID 1903091)
